Robustness and Plasticity of Metabolic Pathway Flux among Uropathogenic Isolates of Pseudomonas aeruginosa
Robustness and Plasticity of Metabolic Pathway Flux among Uropathogenic Isolates of Pseudomonas aeruginosa . Antje Berger, et al. PLoS One. 2014;9(4):e88368. PMC3977821, F6

The network representation integrates changes of flux determined for uropathogenic isolates and P. aeruginosa PAO1 (this work) and changes in transcription transcript level previously determined for successive isolates of P. aeruginosa from patients with chronic cystic fibrosis . The variation of metabolic flux among strains is indicated by color (black = conserved, green = changed). Genes with changed or unchanged transcript levels are shown in green or black, respectively. Abbreviations are as follows: Entner-Doudoroff pathway (EDP), Embden-Meyerhof-Parnas pathway (EMPP), pentose phosphate pathway (PPP), glyoxylate (Gly) shunt, and tricarboxylic acid (TCA) cycle.

Text mining of the figure suggests these Homo sapiens genes: EDA, SDHA, SDHB, SDHC
